Phospho-sites identified in proteins of the RAS-RAF-MAPK and PI3K-AKT signaling pathway in a lung adenocarcinoma cell line harboring a L858R mutation in the kinase domain of EGFR, which is reactive to treatment with erlotinib
Understanding cell signaling in cancer stem cells for targeted therapy – can phosphoproteomics help to reveal the secrets?. Wolfgang Gruber, et al. Cell Commun Signal. 2017;15:12. PMC5372284, F4

Phospho-sites identified in proteins of the RAS-RAF-MAPK and PI3K-AKT signaling pathway in a lung adenocarcinoma cell line harboring a L858R mutation in the kinase domain of EGFR, which is reactive to treatment with erlotinib. Reproduced from [] with permission from Wiley-VCH © 2015

Automatic matches of the figure's words to Homo sapiens gene names (unchecked): EGF, GRB2, RPTOR, EIF4E
